spore germination protein
KEGG ortholog K06313
Symbol: ypeB

## Functional classification
* KEGG Orthology (KO) > Not Included in Pathway or Brite > Unclassified: signaling and cellular processes > Cell growth

## Genes in model organisms
* Bacillus subtilis subsp. subtilis 168: ypeB

## References
* Boland FM et al. Complete spore-cortex hydrolysis during germination of Bacillus subtilis 168 requires SleB and YpeB. Microbiology 146 ( Pt 1):57-64 (2000) PMID:10658652
* Moriyama R et al. A gene (sleB) encoding a spore cortex-lytic enzyme from Bacillus subtilis and response of the enzyme to L-alanine-mediated germination. J Bacteriol 178:6059-63 (1996) PMID:8830707
